Organism: Homo sapiens

Regulation collected from pathway and interaction resources:
1. TNFRSF18 (Tumor necrosis factor receptor superfamily member 18) acts on [this gene product] [CellPhoneDB, DIP, HINT, HPMR, HPRD, IntAct, Lit-BM-17, Ramilowski2015, Wojtowicz2020; PMID 18040044, 18378892, 33654081, 35256819, 10037686, 10074428]
2. AR (Androgen receptor) regulates transcription of [this gene product] [HTRIdb; PMID 20610535]
3. E2F4 (Transcription factor E2F4) regulates transcription of [this gene product] [HTRIdb; PMID 17531812]
4. Binding partners, no direction known: [this gene product] [DIP, HINT, IntAct, Lit-BM-17; PMID 18040044, 18378892, 33654081, 35256819]

Intercellular roles and location: adhesion, cell adhesion, cell surface, cell surface ligand, extracellular, ligand, plasma membrane, plasma membrane transmembrane, secreted, transmembrane

Target: TNFSF18
Identifier: Q9UNG2
Protein name: Tumor necrosis factor ligand superfamily member 18